MNXR191896: L-ascorbate peroxidase

Reaction: 2 monodehydro-L-ascorbate radical + H(+) = L-dehydroascorbic acid + L-ascorbate
Mass and charge balanced.
Compounds:
- monodehydro-L-ascorbate radical (MNXM1106976; chebi:59513), C6H6O6, charge -1, SMILES [O]C1=C([O-])C(=O)O[C@@H]1[C@@H](O)CO
- H(+) (MNXM1; mnx:PROTON), H, charge 1, SMILES [H+]
- L-dehydroascorbic acid (MNXM1108062; chebi:27956), C6H6O6, charge 0, SMILES O=C1O[C@H]([C@@H](O)CO)C(=O)C1=O
- L-ascorbate (MNXM727871; chebi:38290), C6H7O6, charge -1, SMILES O=C1O[C@H]([C@@H](O)CO)C([O-])=C1O
EC numbers: 1.11.1.11 (L-ascorbate peroxidase)

The same reaction in each source database:
- KEGG R03186: 2 Monodehydroascorbate <=> Dehydroascorbate + Ascorbate
